Data on one enzyme class from the literature (BRENDA)
Reaction: dimethylallyl diphosphate + all-trans-lycopene + H2O = dihydroisopentenyldehydrorhodopin + diphosphate

Natural substrates and products:
- dimethylallyl diphosphate + all-trans-lycopene + H2O -> dihydroisopentenyldehydrorhodopin + diphosphate (the enzyme is bifunctional. It catalyses the elongation of the C40 carotenoid all-trans-lycopene by attaching an isoprene unit at C-2 as well as the hydroxylation of the previous end of the molecule. The enzyme acts at both ends of the substrate); Dietzia sp. CQ4 [Tao 2007]
- dimethylallyl diphosphate + all-trans-lycopene + H2O -> dihydroisopentenyldehydrorhodopin + diphosphate (the enzyme is involved in the biosynthetic pathway of the C50 carotenoid bacterioruberin. The enzyme is bifunctional. It catalyses the elongation of the C40 carotenoid all-trans-lycopene by attaching an isoprene unit at C-2 as well as the hydroxylation of the previous end of the molecule. The enzyme acts at both ends of the substrate); Haloarcula japonica [Yang 2015]
- dimethylallyl diphosphate + isopentenyldehydrorhodopin + H2O -> dihydrobisanhydrobacterioruberin + diphosphate (the enzyme is bifunctional. It catalyses the elongation of the C40 carotenoid all-trans-lycopene by attaching an isoprene unit at C-2 as well as the hydroxylation of the previous end of the molecule. The enzyme acts at both ends of the substrate); Dietzia sp. CQ4 [Tao 2007]
- dimethylallyl diphosphate + isopentenyldehydrorhodopin + H2O -> dihydrobisanhydrobacterioruberin + diphosphate (the enzyme is involved in the biosynthetic pathway of the C50 carotenoid bacterioruberin. The enzyme is bifunctional. It catalyses the elongation of the C40 carotenoid all-trans-lycopene by attaching an isoprene unit at C-2 as well as the hydroxylation of the previous end of the molecule. The enzyme acts at both ends of the substrate); Haloarcula japonica [Yang 2015]

Substrates and products:
- dimethylallyl diphosphate + all-trans-lycopene + H2O -> dihydroisopentenyldehydrorhodopin + diphosphate (the enzyme is bifunctional. It catalyses the elongation of the C40 carotenoid all-trans-lycopene by attaching an isoprene unit at C-2 as well as the hydroxylation of the previous end of the molecule. The enzyme acts at both ends of the substrate); Haloarcula japonica [Yang 2015]
- dimethylallyl diphosphate + isopentenyldehydrorhodopin + H2O -> dihydrobisanhydrobacterioruberin + diphosphate (the enzyme is bifunctional. It catalyses the elongation of the C40 carotenoid all-trans-lycopene by attaching an isoprene unit at C-2 as well as the hydroxylation of the previous end of the molecule. The enzyme acts at both ends of the substrate); Haloarcula japonica [Yang 2015]

Function:
- malfunction (mutants lacking lbtA or lbtB are defective for legiobactin, producing 40 to 70% less chrome azurol S reactivity in deferrated chemically defined medium. The lbtA mutant is modestly defective for growth in deferrated chemically defined medium containing the iron chelator citrate, indicating that legiobactin is required in conditions of severe iron limitation. The lbtA mutant replicates as the wild type does in macrophages, amoebae, and the lungs of mice); Legionella pneumophila [Allard 2006]
- metabolism (lbtA is required for production of the Legionella pneumophila siderophore legiobactin); Legionella pneumophila [Allard 2006]
- metabolism (the enzyme is involved in the biosynthetic pathway of the C50 carotenoid bacterioruberin); Haloarcula japonica [Yang 2015]

Expression:
- down-regulated (iron repressed enzyme); Legionella pneumophila [Allard 2006]

Enzyme: EC 2.5.1.150: lycopene elongase/hydratase (dihydrobisanhydrobacterioruberin-forming).
Class: Transferases > Transferring alkyl or aryl groups, other than methyl groups > Transferring alkyl or aryl groups, other than methyl groups (only sub-subclass identified to date)
Synonyms: c0506, lbtA, lycopene elongase/1,2-hydratase, lyeJ
BRENDA pathways: carotenoid biosynthesis
MetaCyc pathways: 2,2'-bis-(4-hydroxy-3-methybut-2-enyl)-beta,beta-carotene monoglucoside biosynthesis; bacterioruberin biosynthesis
Protein:
- lbtA (A1XI29); Dietzia sp. CQ4 [Tao 2007]
- lbtA (Q45RG2); Legionella pneumophila [Allard 2006]
- lyeJ (A0A0A1GNW8); Haloarcula japonica [Yang 2015]
Names used:
- c0506; Haloarcula japonica [Yang 2015]
- lbtA; Dietzia sp. CQ4, Legionella pneumophila [Tao 2007, Allard 2006]
- lycopene elongase/1,2-hydratase (bifunctional enzyme); Haloarcula japonica [Yang 2015]
- lyeJ; Haloarcula japonica [Yang 2015]

References:
[Yang 2015] Yang, Y.; Yatsunami, R.; Ando, A.; Miyoko, N.; Fukui, T.; Takaichi, S.; Nakamura, S. Complete biosynthetic pathway of the C50 carotenoid bacterioruberin from lycopene in the extremely halophilic archaeon Haloarcula japonica (2015), J. Bacteriol., 197, 1614-1623 .
[Tao 2007] Tao, L.; Yao, H.; Cheng, Q. Genes from a Dietzia sp. for synthesis of C40 and C50 beta-cyclic carotenoids (2007), Gene, 386, 90-97 .
[Allard 2006] Allard, K.; Viswanathan, V.; Cianciotto, N. lbtA and lbtB are required for production of the Legionella pneumophila siderophore legiobactin (2006), J. Bacteriol., 188, 1351-1363 .